simple coumarins biosynthesis

Organism: Arabidopsis thaliana
Source: AraCyc PMN 17

Steps:
1. 4-coumarate + coenzyme A + ATP => (E)-4-coumaroyl-CoA + AMP + pyrophosphate (EC 6.2.1.12; 4-COUMARATE--COA-LIGASE-RXN)
   enzyme: 4-coumarate--CoA ligase, encoded by OPCL1 (AT1G20510), AT3G48990, AT1G20480, AT1G20500, AT5G38120, AT1G20490
   enzyme: 4-coumarate coenzyme A ligase, encoded by 4CL1 (AT1G51680); evidence: PMID 10417722. Note: 4-coumarate coenzyme A ligase is encoded by a gene family of three members, 4CL1, 4CL2 and 4CL3. The 4CL1, 4CL2 and 4CL3 proteins were expressed in E. coli where they were shown to have different substrate specificities. 4CL1 has higher substrate specificity for 4-coumarate and caffeate than ferulate. 4CL2 has higher specificity for caffeate than coumarate, and ferulate is not a substrate of 4CL2. 4CL3 has higher specificity for 4-coumarate than caffeate and ferulate. All three proteins are also able to convert cinnamate, albeit with low efficiency, and none would convert sinapate.
   enzyme: 4-coumarate-CoA ligase, encoded by 4CL1 (AT1G51680), 4CL3 (AT1G65060), 4CL2 (AT3G21240); evidence: PMID 10417722. Note: 4-coumarate coenzyme A ligase is encoded by a gene family of three members, 4CL1, 4CL2 and 4CL3. The 4CL1, 4CL2 and 4CL3 proteins were expressed in E. coli where they were shown to have different substrate specificities. 4CL1 has higher substrate specificity for 4-coumarate and caffeate than ferulate. 4CL2 has higher specificity for caffeate than coumarate, and ferulate is not a substrate of 4CL2. 4CL3 has higher specificity for 4-coumarate than caffeate and ferulate. All three proteins are also able to convert cinnamate, albeit with low efficiency, and none would convert sinapate.
   enzyme: 4-coumarate--CoA ligase-like 1, encoded by ACOS5 (AT1G62940); evidence: PMID 19218397. Note: ACOS5 (AT1G62940) is an acyl-CoA synthase and is preferentially expressed in the flowers. It is proposed to be involved in sporopollenin monomer biosynthesis. ACOS5 mutant produced no pollen in mature anthers. Pollen wall formation was severely compromised with an apparently lack of sporopollenin. In vitro enzyme assay of the recombinant protein indicated broad substrate specificity for medium- to long-chain fatty acids, with a preference for substituted fatty acids carrying a hydroxyl group at position C8 to C16 [PMID 19218397].
2. shikimate + (E)-4-coumaroyl-CoA => trans-5-O-(4-coumaroyl)shikimate + coenzyme A (EC 2.3.1.133; 2.3.1.133-RXN)
   enzyme: shikimate O-hydroxycinnamoyltransferase, encoded by AT1G65450, AT5G57840
   enzyme: hydroxycinnamoyl-CoA: shikimate/quinate hydroxycinnamoyltransferase, encoded by AT5G48930
3. trans-5-O-(4-coumaroyl)shikimate + a reduced [NADPH-hemoprotein reductase] + dioxygen => 5-O-caffeoylshikimate + an oxidized [NADPH-hemoprotein reductase] + H2O (EC 1.14.14.96; RXN-2581)
   enzyme: CYP98A8, encoded by AT1G74540; evidence: PMID 19762055. Note: Metabolite profiles were compared between a T-DNA insertion knock-out line of CYP98A8 and the wild type plants [PMID 19762055]. In the mutant, the production of trihydroxyferuloyl spermidine and dihydroxyferuloylsinapoyl spermidine was replaced by triferuloyl spermidine, which suggested CYP98A8 functions in the hydroxylation of triferuloyl spermidine. Similarly, increased accumulation of tricoumaroyl spermidine was found in the mutant, indicating that CYP98A8 is also involved in the hydroxylation step of tricoumaroyl spermidine.
   enzyme: tricoumaroylspermidine meta-hydroxylase, encoded by CYP98A9 (AT1G74550); evidence: PMID 19779199. Note: CYP98A9 is a member of the cytochrome p450 family of enzymes. Several lines of evidence including analysis of mutant plants with reduced and elevated levels of CYP98A9 and characterization of the recombinant CYP98A9 enzyme suggest that this enzyme catalyzes the meta attachment of hydroxyl residues to any of the phenolic rings of tricoumaroyl spermidine [PMID 19779199]. Interestingly, although the reaction catalyzed by this enzyme is depicted as a single step, there is evidence that CYP98A9 releases a mono- and a di-hydroxylated intermediate that can be subject to methylation [PMID 19779199]. CYP98A9 participates in the formation of N1,N5-di(hydroxyferuloyol)- N10-sinapoylspermidine, an important constituent of pollen. This gene appears to be expressed in young flower buds and inflorescence tips with notably high levels of expression in the tapetum and pollen. It is also expressed in root tips [PMID 19779199].
   enzyme: 5-O-(4-coumaroyl)-D-quinate 3'-monooxygenase, encoded by AT5G09970
   enzyme: p-coumaroyl shikimate/quinate 3'-hydroxylase, encoded by REF8 (AT2G40890); located in endoplasmic reticulum; evidence: PMID 11967091, 11967092, 11429408. Note: The enzyme activity towards substrate 4-coumarate is low[PMID 11967091]. However, it very actively converts the shikimate and quinate esters of 4-coumarate[PMID 11429408].
4. 5-O-caffeoylshikimate => caffeate (RXN-9266)
   no enzyme is linked to this step in the database
5. caffeate => a demethylated methyl donor + 2-hydroxycaffeate (RXN-9267)
   no enzyme is linked to this step in the database
6. 2-hydroxycaffeate => esculetin (RXN-9268)
   no enzyme is linked to this step in the database
7. 4-coumarate => 2,4-dihydroxycinnamate (RXN-9260)
   no enzyme is linked to this step in the database
8. 2,4-dihydroxycinnamate => umbelliferone (RXN-9261)
   no enzyme is linked to this step in the database
9. umbelliferone => esculetin (RXN-9262)
   no enzyme is linked to this step in the database
10. S-adenosyl-L-methionine + esculetin => a demethylated methyl donor + scopoletin + S-adenosyl-L-homocysteine (RXN-9263)
   no enzyme is linked to this step in the database
   follows step 6
11. scopoletin => a demethylated methyl donor + scoparone (RXN-9272)
   no enzyme is linked to this step in the database
12. S-adenosyl-L-methionine + trans-caffeate => H+ + ferulate + S-adenosyl-L-homocysteine (EC 2.1.1.68; RXN-1104)
   enzyme: trans-caffeate O-methyltransferase, encoded by AT4G26220; evidence: PMID 23416302, 23644174. Note: The CCoAOMT7 (AT4G26220) gene of Arabidopsis thaliana col belongs to a group of Mg2+-dependent low molecular weight (23–27 kDa) methyltransferases with a preference for caffeoyl coenzyme A esters known as CCoAOMTs. The gene was cloned and functionally expressed in Escherichia coli, and the recombinant protein was purified to homogeneity [PMID 23416302]. The purified protein was able to methylate trans-caffeoyl-CoA as expected, but was much more active with luteolin (3-fold) and quercetin (2-fold). The enzyme was also active with the flavanone (2S)-eriodictyol (at half the activity with trans-caffeoyl-CoA). Rather unusally, the enzyme could methylate this substrate at either the 3' or 4' positions,forming homoeriodictyol and (2S)-hesperetin, respectively [PMID 23416302]. The was used as part of an engineered pathway for the production of scopoletin [PMID 23644174]. The recombinant E. coli strain was able to produce 6.6 mg/L scopoletin in 60 h when 1 mM trans-caffeate was fed, indicating that the enzyme is functional in vivo and can utilize the Escherichia coli endogenous S-adenosyl-L-methionine as the methyl donor.
   enzyme: caffeate O-methyltransferase, encoded by AT1G33030, AT1G51990
   enzyme: caffeate O-methyltransferase, encoded by OMT1 (AT5G54160); evidence: PMID 10700397, 12777055. Note: This enzyme has been shown to act as a 3'-O-methyltransferase on a variety of substrates, based both on in vitro assays and mutant phenotypes. The substrates characterized to date are quercetin [PMID 10700397, 12777055], myricetin [PMID 10700397], and caffeic acid, 5-OH-ferulic acid, 5-OH-coniferaldehyde, and 5-OH-coniferyl alcohol [PMID 12777055]. Another papers identifies the enzyme as a flavonol 3'-methyltransferase [PMID 10700397].
   enzyme: caffeate o-methyltransferase, encoded by OMT1 (AT5G54160); evidence: PMID 10700397, 12777055. Note: This enzyme has been shown to act as a 3'-O-methyltransferase on a variety of substrates, based both on in vitro assays and mutant phenotypes. The substrates characterized to date are quercetin [PMID 10700397, 12777055], myricetin [PMID 10700397], and caffeic acid, 5-OH-ferulic acid, 5-OH-coniferaldehyde, and 5-OH-coniferyl alcohol [PMID 12777055]. Another papers identifies the enzyme as a flavonol 3'-methyltransferase [PMID 10700397].
   follows step 4
13. ferulate => 2-hydroxyferulate (RXN-9269)
   no enzyme is linked to this step in the database
14. 2-hydroxyferulate => scopoletin (RXN-9270)
   no enzyme is linked to this step in the database
15. scopoletin => ayapin (RXN-9273)
   no enzyme is linked to this step in the database
   follows step 10
16. esculetin => a demethylated methyl donor + isoscopoletin (RXN-9289)
   no enzyme is linked to this step in the database
   follows step 6
17. umbelliferone => a demethylated methyl donor + herniarin (RXN-9264)
   no enzyme is linked to this step in the database
   follows step 8
18. herniarin => isoscopoletin (RXN-9265)
   no enzyme is linked to this step in the database
19. isoscopoletin => ayapin (RXN-9274)
   no enzyme is linked to this step in the database
   follows step 16
20. isoscopoletin => a demethylated methyl donor + scoparone (RXN-9271)
   no enzyme is linked to this step in the database
   follows step 18

Genes (41): OPCL1, AAE3, AT1G20480, AT1G20500, 4CL1, 4CL8, ACOS5, AT1G20490, 4CL3, 4CL2, GLC, AT5G57840, HCT, CYP98A8, CYP98A9, CYP78A7, CYP98A3, AT4G26220, AT1G33030, AT1G51990, OMT1, 4CL5, AT1G21530, AT1G76290, AT2G17650, AAE2, AT5G16340, AAE5, AT1G21540, AT1G75960, AT3G23840, AT5G42830, AT2G39980, AT5G07850, EPS1, PEL3, AT5G01210, AT5G67150, AT5G07870, AT3G50270, AT3G50300

Identifier: PWY-5868
Pathway class: Coumarin Biosynthesis
References: PMID 9804693, 14609767, 15999537, 15471907, 15735609

Summary:
Coumarins (1,2-benzopyrones) are a large group of naturally occurring secondary metabolites ubiquitously present in higher plants. Over 1000 such compounds have already been described. Coumarins are endowed with diverse biological activities and used in various therapeutic fields such as treatment of multiple sclerosis [PMID 9804693], T cell lymphoma [PMID 14609767], multi drug resistant tumor [PMID 15999537], organ transplant [PMID 15471907] and in the treatment of nicotine addiction [PMID 15735609]. Coumarins are further sub classified in to four major groups namely 1. Simple Coumarins 2. Furano Coumarins 3. Pyranocoumarins 4. Phenyl Coumarins Simple Coumarins These are compounds wide spread in plants. Some of the common example of this category of Coumarins includes coumarin, umbelliferone, herniarin, scopoletin and esculetin.
